Regulon: TM1030 regulon
Species: Thermotoga naphthophila RKU-10
Database: RegPrecise 3
Biological process: Multidrug resistance
Regulator family: TetR
Regulator locus tag: Tnap_1734
Regulog: TM1030 - Thermotogales
Regulator type: Transcription factor
Regulation mode: repressor
Size: 3 genes in 1 operons
Method: comparative genomics reconstruction; positions are relative to the first gene's start codon

Regulated operons:
Operon TM1028-TM1029-TM1030
  Site: ATTTGACTGACCAGTCAATC at -34 (score 7.1)
  TM1028 (Tnap_1736): Predicted ABC transport system, ATP-binding protein
  TM1029 (Tnap_1735): Predicted ABC transport system, permease protein
  TM1030 (Tnap_1734): Predicted multidrug resistance transcription regulator, TetR family
